Organism: Homo sapiens
Source: HGNC, mainclass

Members (3):
1. VOPP1, WBP1, WBP1L

Category: WBP1/VOPP1 family